Organism: Desulfovibrio salexigens DSM 2638
Source: RegPrecise 3
Regulator type: Transcription factor
Size: 2 genes in 1 operons
Method: comparative genomics reconstruction; positions are relative to the first gene's start codon

Regulated operons:
- Desal_3721-DVU0526. Sites: AATTGACTAGTCAACA at -58 (score 5.4); AGTTGACTAGTCAATT at -43 (score 5.4); TGTTGATAAATCAACA at -28 (score 5.2). Genes: Desal_3721: Transcriptional regulator, MarR family; DVU0526 (Desal_3720): Efflux pump involved in antibiotic resistance, MFS family.

Regulon: DVU0525 regulon
Biological process: Multidrug resistance
Regulator family: MarR
Regulator locus tag: Desal_3721
Regulog: DVU0525 - Desulfovibrionales
